# [Ribulose-1,5-bisphosphate carboxylase]-N6,N6,N6-trimethyl-L-lysine
KEGG compound C06404
Also called: [Ribulose-bisphosphate carboxylase large chain]-N6,N6,N6-trimethyl-L-lysine; [RbcL]-trimethyl-L-lysine

Properties:
* Formula: C10H20N3O2R2

Reactions:
* 3 S-Adenosyl-L-methionine + [Ribulose-1,5-bisphosphate carboxylase]-L-lysine + H+ <=> 3 S-Adenosyl-L-homocysteine + [Ribulose-1,5-bisphosphate carboxylase]-N6,N6,N6-trimethyl-L-lysine (R05179, EC 2.1.1.127)

Comment:
* Generic compound in reaction hierarchy

Cross-references:
* PubChem: 8640
* ChEBI: 10178
